FOS-JUN complex

Organism: Homo sapiens

Reactions it takes part in
Proto-oncogene c-Fos + Transcription factor AP-1 => FOS-JUN complex

Subunits
Proto-oncogene c-Fos (FOS, UniProt P01100). Nuclear phosphoprotein which forms a tight but non-covalently linked complex with the JUN/AP-1 transcription factor. In the heterodimer, FOS and JUN/AP-1 basic regions each seems to interact with symmetrical DNA half sites. On TGF-beta activation, forms a multimeric SMAD3/SMAD4/JUN/FOS complex at the AP1/SMAD-binding site to regulate TGF-beta-mediated signaling. Has a critical function in regulating the development of cells destined to form and maintain the skeleton. It is thought to have an important role in signal transduction, cell proliferation and differentiation. In growing cells, activates phospholipid synthesis, possibly by activating CDS1 and PI4K2A. This activity requires Tyr-dephosphorylation and association with the endoplasmic reticulum.
Transcription factor AP-1 (JUN, UniProt P05412). Transcription factor that recognizes and binds to the enhancer heptamer motif 5'-TGA[CG]TCA-3'. Promotes activity of NR5A1 when phosphorylated by HIPK3 leading to increased steroidogenic gene expression upon cAMP signaling pathway stimulation. Involved in activated KRAS-mediated transcriptional activation of USP28 in colorectal cancer (CRC) cells (PubMed:24623306). Binds to the USP28 promoter in colorectal cancer (CRC) cells (PubMed:24623306).